Reaction: NADH (MNXM10) + H(+) (MNXM1) + hydroxyacetone phosphate (MNXM4013) = propane-1,2-diol 1-phosphate (MNXM3815) + NAD(+) (MNXM8)
Mass and charge balanced.
Compounds:
- NADH (MNXM10; chebi:57945), C21H27N7O14P2, charge -2, SMILES NC(=O)C1=CN([C@@H]2O[C@H](COP(=O)([O-])OP(=O)([O-])OC[C@H]3O[C@@H](N4C=NC5=C4N=CN=C5N)[C@H](O)[C@@H]3O)[C@@H](O)[C@H]2O)C=CC1
- H(+) (MNXM1; mnx:PROTON), H, charge 1, SMILES [H+]
- hydroxyacetone phosphate (MNXM4013; chebi:57290), C3H5O5P, charge -2, SMILES CC(=O)COP(=O)([O-])[O-]
- propane-1,2-diol 1-phosphate (MNXM3815; chebi:58352), C3H7O5P, charge -2, SMILES CC(O)COP(=O)([O-])[O-]
- NAD(+) (MNXM8; chebi:57540), C21H26N7O14P2, charge -1, SMILES NC(=O)C1=CC=C[N+]([C@@H]2O[C@H](COP(=O)([O-])OP(=O)([O-])OC[C@H]3O[C@@H](N4C=NC5=C4N=CN=C5N)[C@H](O)[C@@H]3O)[C@@H](O)[C@H]2O)=C1

The same reaction in each source database:
- KEGG: Propane-1,2-diol 1-phosphate + NAD+ <=> Hydroxyacetone phosphate + NADH + H+
- MetaCyc: 1,2-propanediol 1-phosphate + NAD+ = hydroxyacetone phosphate + NADH + H+
- Rhea: propane-1,2-diol 1-phosphate + NAD(+) = hydroxyacetone phosphate + NADH + H(+)
- ModelSEED: NAD + Propane-1,2-diol 1-phosphate = NADH + H+ + Acetol phosphate

Names: propane-1,2-diol-1-phosphate:NAD+ oxidoreductase; Propane-1,2-diol-1-phosphate:NAD+ oxidoreductase; 1,2-propanediol-1-phosphate:NAD+ oxidoreductase; PDP dehydrogenase; R04236; propanediol phosphate dehydrogenase; propanediol-phosphate dehydrogenase
EC numbers: 1.1.1.7 (propanediol-phosphate dehydrogenase)
Source identifiers: KEGG R04236, MetaCyc PROPANEDIOL-PHOSPHATE-DEHYDROGENASE-RXN, Rhea 21584, ModelSEED rxn02958
MetaNetX MNXR108751
